Organism: Anaplasma phagocytophilum (strain HZ)

Sub-pathway: pyridoxal 5'-phosphate from pyridoxamine 5'-phosphate
Step 1 of 1: Pyridoxine/pyridoxamine 5'-phosphate oxidase, gene pdxH (APH_1008), UniProt Q2GJ82, EC 1.4.3.5
  pyridoxamine 5'-phosphate + O2 + H2O = pyridoxal 5'-phosphate + H2O2 + NH4(+) [RHEA:15817]
  pyridoxine 5'-phosphate + O2 = pyridoxal 5'-phosphate + H2O2 [RHEA:15149]
  Cofactors: FMN
  Function: Catalyzes the oxidation of either pyridoxine 5'-phosphate (PNP) or pyridoxamine 5'-phosphate (PMP) into pyridoxal 5'-phosphate (PLP).
  Evidence for the pathway: by sequence model

Sub-pathway: pyridoxal 5'-phosphate from pyridoxine 5'-phosphate
Step 1 of 1: Pyridoxine/pyridoxamine 5'-phosphate oxidase, gene pdxH (APH_1008), UniProt Q2GJ82, EC 1.4.3.5
  pyridoxamine 5'-phosphate + O2 + H2O = pyridoxal 5'-phosphate + H2O2 + NH4(+) [RHEA:15817]
  pyridoxine 5'-phosphate + O2 = pyridoxal 5'-phosphate + H2O2 [RHEA:15149]
  Cofactors: FMN
  Function: Catalyzes the oxidation of either pyridoxine 5'-phosphate (PNP) or pyridoxamine 5'-phosphate (PMP) into pyridoxal 5'-phosphate (PLP).
  Evidence for the pathway: by sequence model

Pathway: pyridoxal 5'-phosphate salvage (cofactor metabolism) in Anaplasma phagocytophilum (strain HZ).
